MNXR183899: reaction in the MetaNetX namespace

Reaction: GDP = GTP + dGMP
Not balanced or not checked.
EC numbers: 2.7.4.M1

The same reaction in each source database:
- ModelSEED rxn41180: GTP + dGMP = GDP
